Pyridoxal 5'-phosphate biosynthesis in Anoxybacillus flavithermus (strain DSM 21510 / WK1)

Class: Cofactor biosynthesis

Member: Pyridoxal 5'-phosphate synthase subunit PdxS, gene pdxS (Aflv_0011), UniProt B7GFL8, EC 4.3.3.6
  aldehydo-D-ribose 5-phosphate + D-glyceraldehyde 3-phosphate + L-glutamine = pyridoxal 5'-phosphate + L-glutamate + phosphate + 3 H2O + H(+) [RHEA:31507]
  Evidence for the pathway: by sequence model
Member: Pyridoxal 5'-phosphate synthase subunit PdxT, gene pdxT (Aflv_0012), UniProt B7GFL9, EC 4.3.3.6, 3.5.1.2
  aldehydo-D-ribose 5-phosphate + D-glyceraldehyde 3-phosphate + L-glutamine = pyridoxal 5'-phosphate + L-glutamate + phosphate + 3 H2O + H(+) [RHEA:31507]
  L-glutamine + H2O = L-glutamate + NH4(+) [RHEA:15889]
  Function: Catalyzes the hydrolysis of glutamine to glutamate and ammonia as part of the biosynthesis of pyridoxal 5'-phosphate. The resulting ammonia molecule is channeled to the active site of PdxS.
  Evidence for the pathway: by sequence model
